CEACAM21
Organism: Homo sapiens
Protein name: Cell adhesion molecule CEACAM21

Receptors in cell-cell communication lists:
- LILRA6 (Leukocyte immunoglobulin-like receptor subfamily A member 6): listed by Cellinker (via LIANA), NicheNet v2